LRRC38 (Homo sapiens): relations recorded in Comparative Toxicogenomics Database
Pathway Commons computed the links between genes from records about chemicals. Many just mean that two genes share a chemical or a treatment in the cited papers.

LRRC38 is affected by 4,4'-sulfonyldiphenol [PMID 31601247]; CGP 52608 [PMID 28238834]; S-(1,2-dichlorovinyl)-L-cysteine [PMID 35811015]; butanal [PMID 26079696]; cadmium atom [PMID 35301059]; doxorubicin [PMID 29803840, 30031762]; lipopolysaccharide [PMID 35811015]; pentanal [PMID 26079696]; sodium arsenite [PMID 29301061]; sunitinib [PMID 31533062].
LRRC38 is in a complex with RORA.